Organism: Homo sapiens
Source: UniProt keyword, keyword

Members (3):
- RRM1, RRM2, RRM2B

Category: Deoxyribonucleotide synthesis